Canonical pathway analysis
Molecular Pathways Involved in Loss of Kidney Graft Function with Tubular Atrophy and Interstitial Fibrosis. Daniel G Maluf, et al. Mol Med. 2008 May-Jun;14(5-6):276-285. PMC2242778, Figure 5

Canonical pathway analysis. Leukocyte transvasation signaling: genes differentially expressed in IF/TA samples. Red, overexpressed genes; green, underexpressed genes.

Possible Homo sapiens genes, matched automatically to the figure's text: RHOA, CRK, PXN
